Pathway figure: Biosynthetic pathway for hyaluronic acid in Streptococci
Paper: Genetic basis for hyper production of hyaluronic acid in natural and engineered microorganisms. Juliana Davies de Oliveira, et al. Microb Cell Fact. 2016;15:119. PMC4930576, F3

Caption: Biosynthetic pathway for hyaluronic acid in Streptococci. Some intermediates are also required for cell wall synthesis. Important genes are: hasB (coding for UDP-glucose 6-dehygrogenase); hasC (coding for glucose-1-P uridyltransferase); hasA (HA synthase)
